Pathway: isopentenyl diphosphate biosynthesis via DXP pathway
Organism: Pelodictyon phaeoclathratiforme (strain DSM 5477 / BU-1)

Class: Isoprenoid biosynthesis

Sub-pathway: isopentenyl diphosphate from 1-deoxy-D-xylulose 5-phosphate
Step 1 of 6: 1-deoxy-D-xylulose 5-phosphate reductoisomerase, gene dxr (Ppha_0080), UniProt B4SAR7, EC 1.1.1.267
  1-deoxy-D-xylulose 5-phosphate + NADPH + H(+) => 2-C-methyl-D-erythritol 4-phosphate + NADP(+) [RHEA:13717]
  Cofactors: Mg(2+), Mn(2+)
  Function: Catalyzes the NADPH-dependent rearrangement and reduction of 1-deoxy-D-xylulose-5-phosphate (DXP) to 2-C-methyl-D-erythritol 4-phosphate (MEP).
  Evidence for the pathway: by sequence model
Step 2 of 6: 2-C-methyl-D-erythritol 4-phosphate cytidylyltransferase, gene ispD (Ppha_1615), UniProt B4SAG7, EC 2.7.7.60
  2-C-methyl-D-erythritol 4-phosphate + CTP + H(+) = 4-CDP-2-C-methyl-D-erythritol + diphosphate [RHEA:13429]
  Function: Catalyzes the formation of 4-diphosphocytidyl-2-C-methyl-D-erythritol from CTP and 2-C-methyl-D-erythritol 4-phosphate (MEP).
  Evidence for the pathway: by sequence model
Step 3 of 6: 4-diphosphocytidyl-2-C-methyl-D-erythritol kinase, gene ispE (Ppha_1063), UniProt B4SG33, EC 2.7.1.148
  4-CDP-2-C-methyl-D-erythritol + ATP = 4-CDP-2-C-methyl-D-erythritol 2-phosphate + ADP + H(+) [RHEA:18437]
  Function: Catalyzes the phosphorylation of the position 2 hydroxy group of 4-diphosphocytidyl-2C-methyl-D-erythritol.
  Evidence for the pathway: by sequence model
Step 4 of 6: 2-C-methyl-D-erythritol 2,4-cyclodiphosphate synthase, gene ispF (Ppha_0719), UniProt B4SE23, EC 4.6.1.12
  4-CDP-2-C-methyl-D-erythritol 2-phosphate = 2-C-methyl-D-erythritol 2,4-cyclic diphosphate + CMP [RHEA:23864]
  Cofactors: a divalent metal cation
  Function: Involved in the biosynthesis of isopentenyl diphosphate (IPP) and dimethylallyl diphosphate (DMAPP), two major building blocks of isoprenoid compounds. Catalyzes the conversion of 4-diphosphocytidyl-2-C-methyl-D-erythritol 2-phosphate (CDP-ME2P) to 2-C-methyl-D-erythritol 2,4-cyclodiphosphate (ME-CPP) with a corresponding release of cytidine 5-monophosphate (CMP).
  Evidence for the pathway: by sequence model
Step 6 of 6: 4-hydroxy-3-methylbut-2-enyl diphosphate reductase, gene ispH (Ppha_0448), UniProt B4SCU0, EC 1.17.7.4
  isopentenyl diphosphate + 2 oxidized [2Fe-2S]-[ferredoxin] + H2O = (2E)-4-hydroxy-3-methylbut-2-enyl diphosphate + 2 reduced [2Fe-2S]-[ferredoxin] + 2 H(+) [RHEA:24488]
  dimethylallyl diphosphate + 2 oxidized [2Fe-2S]-[ferredoxin] + H2O = (2E)-4-hydroxy-3-methylbut-2-enyl diphosphate + 2 reduced [2Fe-2S]-[ferredoxin] + 2 H(+) [RHEA:24825]
  Cofactors: [4Fe-4S] cluster
  Function: Catalyzes the conversion of 1-hydroxy-2-methyl-2-(E)-butenyl 4-diphosphate (HMBPP) into a mixture of isopentenyl diphosphate (IPP) and dimethylallyl diphosphate (DMAPP). Acts in the terminal step of the DOXP/MEP pathway for isoprenoid precursor biosynthesis.
  Evidence for the pathway: by sequence model
